Regulated entity: MCM3AP
Type: protein
Organism: Homo sapiens
Identifier: O60318
Protein name: Germinal-center associated nuclear protein

Curated causal relations that act on it:
- CDK2 (Cyclin-dependent kinase 2) up-regulates the activity of MCM3AP by phosphorylation at Ser508 (FWHRKKIsPNKKPFS).
  Evidence (PMID 11526238; Mus musculus, B-lymphocyte): To study the inducible regulation of GANP DNA-primase during cell activation, we examined phosphorylation induced by various kinds of kinases.We observed that the cell cycle-associated kinase Cdks induced phosphorylation of GANP in vitro. Examination of immunoprecipitates of Cdk2 from B cells revealed phosphorylation of GANP-PD at a consensus sequence of Cdk phosphorylation at Ser502 (S/T-P-X-K/R) (Fig. (Fig.1C1C Left; ref. 22).